MNXR168762: Delta(3)-Delta(2)-enoyl-CoA isomerase

Reaction: a 4-saturated (2E)-enoyl-CoA = a (3Z)-enoyl-CoA
Not balanced or not checked.
Compounds:
- a 4-saturated (2E)-enoyl-CoA (MNXM728526; chebi:85097), C25H35N7O17P3S*, charge -4, SMILES [*]C/C=C/C(=O)SCCNC(=O)CCNC(=O)[C@H](O)C(C)(C)COP(=O)([O-])OP(=O)([O-])OC[C@H]1O[C@@H](N2C=NC3=C2N=CN=C3N)[C@H](O)[C@@H]1OP(=O)([O-])[O-]
- a (3Z)-enoyl-CoA (MNXM737277; chebi:85489), C25H35N7O17P3S*, charge -4, SMILES [*]/C=C\CC(=O)SCCNC(=O)CCNC(=O)[C@H](O)C(C)(C)COP(=O)([O-])OP(=O)([O-])OC[C@H]1O[C@@H](N2C=NC3=C2N=CN=C3N)[C@H](O)[C@@H]1OP(=O)([O-])[O-]
EC numbers: 5.3.3.8 (Delta(3)-Delta(2)-enoyl-CoA isomerase)

The same reaction in each source database:
- Rhea 45900: a (3Z)-enoyl-CoA = a 4-saturated (2E)-enoyl-CoA
